EC 2.1.1.370: [histone H3]-lysine4 N-dimethyltransferase (BRENDA)
Reaction: 2 S-adenosyl-L-methionine + = 2 S-adenosyl-L-homocysteine +
Synonyms: MEL, NSD3, PFM13, PRDM16, WHISTLE, WHSC1L1
BRENDA pathways: carnitine metabolism
KEGG pathways: Lysine degradation

Protein:
- A5XCD6 (cf. EC 2.1.1.367); Danio rerio [Shull 2020]
- NSD3 (Q9BZ95); Homo sapiens [Kim 2006]
- PRDM16 (Q9HAZ2) (cf. EC 2.1.1.367); Homo sapiens [Zhou 2016]

Natural substrates and products:
- S-adenosyl-L-methionine + [histone H3]-L-lysine4 -> S-adenosyl-L-homocysteine + [histone H3]-N6-methyl-L-lysine4; Homo sapiens [Kim 2006]
- S-adenosyl-L-methionine + [histone H3]-N6-methyl-L-lysine4 -> S-adenosyl-L-homocysteine + [histone H3]-N6,N6-dimethyl-L-lysine4; Homo sapiens [Kim 2006]

Substrates and products:
- Nsd3 is specific for the histones H3K4 and H3K27 residues; Homo sapiens [Kim 2006]
- PRDM16 is able to mono- and di-methylate H3K4 in nucleosomes. No tri-methylation of H3K4 or methylation of other lysine residues of H3 is detected; Homo sapiens [Zhou 2016]
- S-adenosyl-L-methionine + a [histone H3]-L-lysine4 -> S-adenosyl-L-homocysteine + a [histone H3]-N6-methyl-L-lysine4; Homo sapiens [Zhou 2016]
- S-adenosyl-L-methionine + a [histone H3]-N6-methyl-L-lysine4 -> S-adenosyl-L-homocysteine + a [histone H3]-N6,N6-dimethyl-L-lysine4; Homo sapiens [Zhou 2016]

Function:
- physiological function (Nsd3 dimethylates H3K4 and additionally di-, and tri-methylates histones H3K27. Overexpression of Nsd3 represses transcription of the SV40 promoter); Homo sapiens [Kim 2006]
- physiological function (PRDM16 is a histone H3 K9 methyltransferase on chromatin. Mutation in the N-terminal PR-domain of PRDM16 completely abolishes the intrinsic enzymatic activity of PRDM16. The methyltransferase activity of PRDM16 is required for specific suppression of mixed lineage leukemia leukemogenesis both in vitro and in vivo. PRDM16 directly activates the SNAG family transcription factor GFI1b, which in turn down regulates the HOXA gene cluster. Knockdown GFI1b represses PRDM16-mediated tumor suppression while GFI1b overexpression mimics PRDM16 overexpression. Silencing PRDM16 by DNA methylation is concomitant with mixed lineage leukemia MLL-AF9 induced leukemic transformation); Homo sapiens [Zhou 2016]
- physiological function (loss of Prdm3 or Prdm16 in zebrafish causes craniofacial defects including hypoplasia of the craniofacial cartilage elements, undefined posterior ceratobranchials, and decreased mineralization of the parasphenoid. Prdm3 and Prdm16 compensate for each other as well as a Prdm1a. Combinatorial loss of Prdm1a, Prdm3, and Prdm16 alleles results in severe hypoplasia of the anterior cartilage elements, abnormal formation of the jaw joint, complete loss of the posterior ceratobranchials, and clefting of the ethmoid plate. Loss of Prdm3 and Prdm16 reduces methylation of histone 3 lysine 9 (repression) and histone 3 lysine 4 (activation) in zebrafish); Danio rerio [Shull 2020]

Variants:
- C113F/V115G (loss of histone methyltransferase activity); Homo sapiens [Zhou 2016]

Application:
- medicine (Nsd3 expression is increased in both acute myelogenous leukemia (AML) and acute lymphocytic leukemia (ALL) patients); Homo sapiens [Kim 2006]

Names used:
- MEL; Homo sapiens [Zhou 2016]
- NSD3; Homo sapiens [Kim 2006]
- PFM13; Homo sapiens [Zhou 2016]
- PRDM16; Danio rerio, Homo sapiens [Shull 2020, Zhou 2016]
- WHISTLE; Homo sapiens [Kim 2006]
- WHSC1L1; Homo sapiens [Kim 2006]

References:
[Kim 2006] Kim, S.M.; Kee, H.J.; Eom, G.H.; Choe, N.W.; Kim, J.Y.; Kim, Y.S.; Kim, S.K.; Kook, H.; Kook, H.; Seo, S.B. Characterization of a novel WHSC1-associated SET domain protein with H3K4 and H3K27 methyltransferase activity (2006), Biochem. Biophys. Res. Commun., 345, 318-323 .
[Shull 2020] Shull, L.C.; Sen, R.; Menzel, J.; Goyama, S.; Kurokawa, M.; Artinger, K.B. The conserved and divergent roles of Prdm3 and Prdm16 in zebrafish and mouse craniofacial development (2020), Dev. Biol., 461, 132-144 .
[Zhou 2016] Zhou, B.; Wang, J.; Lee, S.Y.; Xiong, J.; Bhanu, N.; Guo, Q.; Ma, P.; Sun, Y.; Rao, R.C.; Garcia, B.A.; Hess, J.L.; Dou, Y. PRDM16 suppresses MLL1r leukemia via intrinsic histone methyltransferase activity (2016), Mol. Cell, 62, 222-236 .